Pathway: hydrogen sulfide biosynthesis
Organism: Nitrosococcus oceani (strain ATCC 19707 / BCRC 17464 / JCM 30415 / NCIMB 11848 / C-107)

Class: Sulfur metabolism

Sub-pathway: hydrogen sulfide from sulfite (NADPH route)
Step 1 of 1: Sulfite reductase [NADPH] hemoprotein beta-component, gene cysI (Noc_1306), UniProt Q3JBJ1, EC 1.8.1.2
  hydrogen sulfide + 3 NADP(+) + 3 H2O = sulfite + 3 NADPH + 4 H(+) [RHEA:13801]
  Cofactors: siroheme, [4Fe-4S] cluster
  Evidence for the pathway: by sequence model
